EC 2.7.11.10: IkappaB kinase (BRENDA) (part 5 of 7)

Wu, J.P.; Fleck, R.; Brickwood, J.; Capolino, A.; Catron, K.; Chen, Z.; Cywin, C.; Emeigh, J.; Foerst, M.; Ginn, J.; Hrapchak, M.; Hickey, E.; Hao, M.H.; Kashem, M.; Li, J.; Liu, W.; Morwick, T.; Nelson, R.; Marshall, D.; Martin, L.; Nemoto, P.; Potocki, I.; Liuzzi, M.; Peet, G.W.; Scouten, E.; Stefany, D.; Turner, M.; Weldon, S.; Zimmitti, C.; Spero, D.; Kelly, T.A. The discovery of thienopyridine analogues as potent IkappaB kinase beta inhibitors. Part II (2009), Bioorg. Med. Chem. Lett., 19, 5547-5551.
Organisms: Homo sapiens
Natural substrates and products: ATP + [IkappaB protein] -> ADP + [IkappaB phosphoprotein]
Cofactors: ATP
Inhibitors (-): 3-amino-4,6-dimethylthieno[2,3-b]pyridine-2-carboxamide; 3-amino-4-(1-benzofuran-2-yl)-6-methylthieno[2,3-b]pyridine-2-carboxamide; 3-amino-4-(2-methoxyethoxy)thieno[2,3-b]pyridine-2-carboxamide; 3-amino-4-(4-chlorophenyl)-6-methylthieno[2,3-b]pyridine-2-carboxamide; 3-amino-4-(4-hydroxyphenyl)-6-methylthieno[2,3-b]pyridine-2-carboxamide; 3-amino-4-ethoxythieno[2,3-b]pyridine-2-carboxamide; 3-amino-4-furan-2-yl-6-methylthieno[2,3-b]pyridine-2-carboxamide; 3-amino-4-methoxythieno[2,3-b]pyridine-2-carboxamide; 3-amino-4-methyl-6-morpholin-4-ylthieno[2,3-b]pyridine-2-carboxamide; 3-amino-4-methyl-6-piperazin-1-ylthieno[2,3-b]pyridine-2-carboxamide; 3-amino-4-methyl-6-piperidin-1-ylthieno[2,3-b]pyridine-2-carboxamide; 3-amino-4-propoxythieno[2,3-b]pyridine-2-carboxamide; 3-amino-6-(1,4-diazepan-1-yl)-4-propylthieno[2,3-b]pyridine-2-carboxamide; 3-amino-6-(2-aminoethoxy)-4-methylthieno[2,3-b]pyridine-2-carboxamide; 3-amino-6-(2-hydroxyethoxy)-4-methylthieno[2,3-b]pyridine-2-carboxamide; 3-amino-6-(3-aminoazepan-1-yl)-4-propylthieno[2,3-b]pyridine-2-carboxamide; 3-amino-6-(3-aminopropoxy)-4-methylthieno[2,3-b]pyridine-2-carboxamide; 3-amino-6-(3-hydroxypiperidin-1-yl)-4-methylthieno[2,3-b]pyridine-2-carboxamide; 3-amino-6-(3-hydroxypiperidin-1-yl)-4-propylthieno[2,3-b]pyridine-2-carboxamide; 3-amino-6-(3-hydroxypropoxy)-4-methylthieno[2,3-b]pyridine-2-carboxamide; 3-amino-6-(3-oxo-1,4-diazepan-1-yl)-4-propylthieno[2,3-b]pyridine-2-carboxamide; 3-amino-6-(3-oxopiperazin-1-yl)-4-propylthieno[2,3-b]pyridine-2-carboxamide; 3-amino-6-(4-aminopiperidin-1-yl)-4-propylthieno[2,3-b]pyridine-2-carboxamide; 3-amino-6-(4-carbamoylpiperazin-1-yl)-4-propylthieno[2,3-b]pyridine-2-carboxamide; 3-amino-6-(4-carbamoylpiperidin-1-yl)-4-propylthieno[2,3-b]pyridine-2-carboxamide; 3-amino-6-(4-hydroxy-3,3-dimethylpiperidin-1-yl)-4-propylthieno[2,3-b]pyridine-2-carboxamide; 3-amino-6-(4-hydroxypiperidin-1-yl)-4-methylthieno[2,3-b]pyridine-2-carboxamide; 3-amino-6-(4-hydroxypiperidin-1-yl)-4-propylthieno[2,3-b]pyridine-2-carboxamide; 3-amino-6-(4-methoxypiperidin-1-yl)-4-propylthieno[2,3-b]pyridine-2-carboxamide; 3-amino-6-(4-methylpiperazin-1-yl)-4-propylthieno[2,3-b]pyridine-2-carboxamide; 3-amino-6-methyl-4-(2-methylpropyl)thieno[2,3-b]pyridine-2-carboxamide; 3-amino-6-methyl-4-(4-methylphenyl)thieno[2,3-b]pyridine-2-carboxamide; 3-amino-6-methyl-4-phenylthieno[2,3-b]pyridine-2-carboxamide; 3-amino-6-methyl-4-propylthieno[2,3-b]pyridine-2-carboxamide; 3-amino-6-methyl-4-pyridin-2-ylthieno[2,3-b]pyridine-2-carboxamide; 3-amino-6-methyl-4-thiophen-2-ylthieno[2,3-b]pyridine-2-carboxamide; 3-amino-6-methyl-4-[4-(methylsulfonyl)phenyl]thieno[2,3-b]pyridine-2-carboxamide; 3-amino-6-methylthieno[2,3-b]pyridine-2-carboxamide; 3-amino-6-piperazin-1-yl-4-propylthieno[2,3-b]pyridine-2-carboxamide; 3-amino-6-[(2-hydroxyethyl)amino]-4-methylthieno[2,3-b]pyridine-2-carboxamide; 3-amino-6-[(3R)-3-aminopyrrolidin-1-yl]-4-propylthieno[2,3-b]pyridine-2-carboxamide; 3-amino-6-[(3R)-3-hydroxypyrrolidin-1-yl]-4-propylthieno[2,3-b]pyridine-2-carboxamide; 3-amino-6-[(3S)-3-aminopyrrolidin-1-yl]-4-propylthieno[2,3-b]pyridine-2-carboxamide; 3-amino-6-[(3S)-3-hydroxypyrrolidin-1-yl]-4-propylthieno[2,3-b]pyridine-2-carboxamide; 3-amino-6-[4-(dimethylamino)piperidin-1-yl]-4-propylthieno[2,3-b]pyridine-2-carboxamide; 3-amino-6-[4-(methylamino)piperidin-1-yl]-4-propylthieno[2,3-b]pyridine-2-carboxamide; 3-amino-6-[4-[(methylsulfonyl)amino]piperidin-1-yl]-4-propylthieno[2,3-b]pyridine-2-carboxamide; methyl 1-(3-amino-2-carbamoyl-4-propylthieno[2,3-b]pyridin-6-yl)piperidine-4-carboxylate
IC50: 0.000041 mM for 3-amino-6-(4-aminopiperidin-1-yl)-4-propylthieno[2,3-b]pyridine-2-carboxamide (IKKbeta); 0.000072 mM for 3-amino-6-(1,4-diazepan-1-yl)-4-propylthieno[2,3-b]pyridine-2-carboxamide (IKKbeta); 0.00009 mM for 3-amino-6-(4-aminopiperidin-1-yl)-4-propylthieno[2,3-b]pyridine-2-carboxamide (IKKalpha); 0.000098 mM for 3-amino-6-[4-[(methylsulfonyl)amino]piperidin-1-yl]-4-propylthieno[2,3-b]pyridine-2-carboxamide (IKKbeta); 0.00012 mM for 3-amino-6-piperazin-1-yl-4-propylthieno[2,3-b]pyridine-2-carboxamide (IKKbeta); 0.00012 mM for 3-amino-6-[4-(methylamino)piperidin-1-yl]-4-propylthieno[2,3-b]pyridine-2-carboxamide (IKKbeta); 0.00014 mM for 3-amino-6-(3-oxo-1,4-diazepan-1-yl)-4-propylthieno[2,3-b]pyridine-2-carboxamide (IKKbeta); 0.00015 mM for 3-amino-6-(4-carbamoylpiperazin-1-yl)-4-propylthieno[2,3-b]pyridine-2-carboxamide (IKKbeta); 0.00028 mM for 3-amino-6-(4-hydroxypiperidin-1-yl)-4-propylthieno[2,3-b]pyridine-2-carboxamide (IKKbeta); 0.0005 mM for 3-amino-6-[(3R)-3-aminopyrrolidin-1-yl]-4-propylthieno[2,3-b]pyridine-2-carboxamide (IKKbeta); 0.00052 mM for 3-amino-6-(4-methylpiperazin-1-yl)-4-propylthieno[2,3-b]pyridine-2-carboxamide (IKKbeta); 0.00057 mM for 3-amino-6-(3-hydroxypiperidin-1-yl)-4-propylthieno[2,3-b]pyridine-2-carboxamide (IKKbeta); 0.00059 mM for 3-amino-6-[(3S)-3-aminopyrrolidin-1-yl]-4-propylthieno[2,3-b]pyridine-2-carboxamide (IKKbeta); 0.00063 mM for 3-amino-6-(3-aminoazepan-1-yl)-4-propylthieno[2,3-b]pyridine-2-carboxamide (IKKbeta); 0.00068 mM for 3-amino-4-methyl-6-piperazin-1-ylthieno[2,3-b]pyridine-2-carboxamide (IKKbeta); 0.00068 mM for 3-amino-6-(4-methoxypiperidin-1-yl)-4-propylthieno[2,3-b]pyridine-2-carboxamide (IKKbeta); 0.00068 mM for 3-amino-6-[4-(dimethylamino)piperidin-1-yl]-4-propylthieno[2,3-b]pyridine-2-carboxamide (IKKbeta); 0.00075 mM for 3-amino-6-(4-hydroxypiperidin-1-yl)-4-methylthieno[2,3-b]pyridine-2-carboxamide (IKKbeta); 0.0011 mM for 3-amino-4-furan-2-yl-6-methylthieno[2,3-b]pyridine-2-carboxamide (IKKbeta); 0.0013 mM for 3-amino-6-methyl-4-propylthieno[2,3-b]pyridine-2-carboxamide (IKKbeta); 0.0013 mM for 3-amino-6-methyl-4-[4-(methylsulfonyl)phenyl]thieno[2,3-b]pyridine-2-carboxamide (IKKbeta); 0.0013 mM for 3-amino-6-(4-carbamoylpiperidin-1-yl)-4-propylthieno[2,3-b]pyridine-2-carboxamide (IKKbeta); 0.00145 mM for 3-amino-6-[(3S)-3-hydroxypyrrolidin-1-yl]-4-propylthieno[2,3-b]pyridine-2-carboxamide (IKKbeta); 0.0016 mM for 3-amino-6-(4-aminopiperidin-1-yl)-4-propylthieno[2,3-b]pyridine-2-carboxamide (whole blood assay); 0.00195 mM for 3-amino-6-[(3R)-3-hydroxypyrrolidin-1-yl]-4-propylthieno[2,3-b]pyridine-2-carboxamide (IKKbeta); 0.002 mM for 3-amino-4-ethoxythieno[2,3-b]pyridine-2-carboxamide (IKKbeta); 0.002 mM for 3-amino-6-methyl-4-thiophen-2-ylthieno[2,3-b]pyridine-2-carboxamide (IKKbeta); 0.002 mM for 3-amino-6-(3-oxopiperazin-1-yl)-4-propylthieno[2,3-b]pyridine-2-carboxamide (IKKbeta); 0.0022 mM for 3-amino-4-propoxythieno[2,3-b]pyridine-2-carboxamide (IKKbeta); 0.0024 mM for 3-amino-4-methyl-6-piperidin-1-ylthieno[2,3-b]pyridine-2-carboxamide (IKKbeta); 0.0024 mM for 3-amino-6-(3-hydroxypiperidin-1-yl)-4-methylthieno[2,3-b]pyridine-2-carboxamide (IKKbeta); 0.0025 mM for 3-amino-6-methyl-4-(2-methylpropyl)thieno[2,3-b]pyridine-2-carboxamide (IKKbeta); 0.0025 mM for 3-amino-4-methyl-6-morpholin-4-ylthieno[2,3-b]pyridine-2-carboxamide (IKKbeta); 0.0027 mM for 3-amino-4,6-dimethylthieno[2,3-b]pyridine-2-carboxamide (IKKbeta); 0.0029 mM for 3-amino-6-(2-aminoethoxy)-4-methylthieno[2,3-b]pyridine-2-carboxamide (IKKbeta); 0.0032 mM for 3-amino-6-piperazin-1-yl-4-propylthieno[2,3-b]pyridine-2-carboxamide (whole blood assay); 0.0034 mM for 3-amino-6-piperazin-1-yl-4-propylthieno[2,3-b]pyridine-2-carboxamide (IKKalpha); 0.0047 mM for 3-amino-4-methoxythieno[2,3-b]pyridine-2-carboxamide (IKKbeta); 0.0051 mM for 3-amino-6-(3-hydroxypropoxy)-4-methylthieno[2,3-b]pyridine-2-carboxamide (IKKbeta); 0.0058 mM for 3-amino-6-[(2-hydroxyethyl)amino]-4-methylthieno[2,3-b]pyridine-2-carboxamide (IKKbeta)
IC50: 0.006 mM for 3-amino-6-methyl-4-pyridin-2-ylthieno[2,3-b]pyridine-2-carboxamide (IKKbeta); 0.0066 mM for 3-amino-6-(2-hydroxyethoxy)-4-methylthieno[2,3-b]pyridine-2-carboxamide (IKKbeta); 0.0074 mM for 3-amino-6-methyl-4-phenylthieno[2,3-b]pyridine-2-carboxamide (IKKbeta); 0.0078 mM for methyl 1-(3-amino-2-carbamoyl-4-propylthieno[2,3-b]pyridin-6-yl)piperidine-4-carboxylate (IKKbeta); 0.0085 mM for 3-amino-6-methyl-4-(4-methylphenyl)thieno[2,3-b]pyridine-2-carboxamide (IKKbeta); 0.0098 mM for 3-amino-6-(4-hydroxypiperidin-1-yl)-4-propylthieno[2,3-b]pyridine-2-carboxamide (whole blood assay); 0.0108 mM for 3-amino-4-(2-methoxyethoxy)thieno[2,3-b]pyridine-2-carboxamide (IKKbeta); 0.0112 mM for 3-amino-6-(4-hydroxypiperidin-1-yl)-4-propylthieno[2,3-b]pyridine-2-carboxamide (IKKalpha); 0.0127 mM for 3-amino-6-methylthieno[2,3-b]pyridine-2-carboxamide (IKKbeta); 0.013 mM for 3-amino-6-(3-hydroxypiperidin-1-yl)-4-propylthieno[2,3-b]pyridine-2-carboxamide (whole blood assay); 0.0133 mM for 3-amino-6-(3-hydroxypiperidin-1-yl)-4-propylthieno[2,3-b]pyridine-2-carboxamide (IKKalpha); 0.014 mM for 3-amino-4-(4-chlorophenyl)-6-methylthieno[2,3-b]pyridine-2-carboxamide (IKKbeta); 0.0169 mM for 3-amino-4-(1-benzofuran-2-yl)-6-methylthieno[2,3-b]pyridine-2-carboxamide (IKKbeta); 0.02 mM for 3-amino-4-(4-hydroxyphenyl)-6-methylthieno[2,3-b]pyridine-2-carboxamide (IKKbeta, larger than 0.0200); 0.05 mM for 3-amino-6-(3-aminopropoxy)-4-methylthieno[2,3-b]pyridine-2-carboxamide (IKKbeta, larger than 0.0500)
Function: physiological function (the IkappaB kinase complex is critical for the activation of the NF-kappaB pathway)
Application: medicine (IKKbeta inhibitors are utilized for the treatment of cancer and immunological disorders)
Names used: IkappaB kinase; IKK; IKKbeta (one of the catalytic subunits)

Kim, Y.L.; Kim, J.E.; Shin, K.J.; Lee, S.; Ahn, C.; Chung, J.; Kim, D.H.; Seong, J.Y.; Hwang, J.I. GbetaL regulates TNFalpha-induced NF-kappaB signaling by directly inhibiting the activation of IkappaB kinase (2008), Cell. Signal., 20, 2127-2133.
Organisms: Mus musculus
Natural substrates and products: ATP + [IkappaB protein] -> ADP + [IkappaB phosphoprotein]
Cofactors: ATP
Cloning: IKKbeta DNA fragments encoding the region covering the RelB-transactivation domain containing a putative leucine zipper motif, aa301-540, or helix-loop-helix and NEMO-binding domain, aa541-757, are inserted into pBHA and used as baites to screen a cDNA library, to express GST-fusion proteins in Escherichia coli, the gene fragments aa1-300, aa301-540, and aa541-756 are inserted into pGEX4T-1 or pCDNA3HA, all IKKbeta constructs, full length, aa1-300, aa301-757, aa1-540, and aa301-540-deleted forms, and IKKalpha are inserted into pCMV2-FLAG plasmids
Purification: GST-fusion protein are purified with glutathione sepharose 4B
Names used: IkappaB kinase

Sors, A.; Jean-Louis, F.; Begue, E.; Parmentier, L.; Dubertret, L.; Dreano, M.; Courtois, G.; Bachelez, H.; Michel, L. Inhibition of IkappaB kinase subunit 2 in cutaneous T-cell lymphoma down-regulates nuclear factor-kappaB constitutive activation, induces cell death, and potentiates the apoptotic response to antineoplastic chemotherapeutic agents (2008), Clin. Cancer Res., 14, 901-911.
Organisms: Homo sapiens
Natural substrates and products: ATP + [IkappaB protein] -> ADP + [IkappaB phosphoprotein]
Cofactors: ATP
Inhibitors (-): AS602868; N-(3,5-bis-trifluoromethylphenyl)-5-chloro-2-hydroxybenzamide
Source tissue: HUT-78 cell; JURKAT cell; MyLa 2059 cell (mycosis fungoides cell line); SeAx cell; T-cell lymphoma cell (cutaneous T-cell lymphoma)
Variants: a vector expressing a mutant form of IKK2 is used, characterized by the substitution of two serine residues with alanines, leading to inhibition of IKK2 autophosphorylation required for IKK activity
Subunits: heterotrimer (IkappaB kinase, IKK, is composed of two catalytic subunits, IKK1 or IKKalpha and IKK2 or IKKbeta, and a regulatory subunit called NEMO or IKKgamma)
Application: medicine (IKK2 inhibition represents a promising strategy for the treatment of advanced stages of cutaneous T-cell lymphomas)
Names used: IkappaB kinase; IKK

Tang, H.; Park, S.; Sun, S.C.; Trumbly, R.; Ren, G.; Tsung, E.; Yeung, K.C. RKIP inhibits NF-kappaB in cancer cells by regulating upstream signaling components of the IkappaB kinase complex (2010), FEBS Lett., 584, 662-668.
Organisms: Homo sapiens
Natural substrates and products: ATP + [IkappaB protein] -> ADP + [IkappaB phosphoprotein]
Cofactors: ATP
Activators (+): TAK1 (critical direct upsteam activating kinase of IKK); TRAF6 (upstream activator of IKK kinase complex)
Source tissue: 293-IL-1RI cell; A-549 cell; DU-145 cell
Subunits: heterotrimer (IkappaB kinase, IKK, consists of two catalytic subunits, IKKalpha and IKKbeta, and a regulatory subunit called NEMO or IKKgamma)
Names used: IkappaB kinase; IKK

Asamitsu, K.; Yamaguchi, T.; Nakata, K.; Hibi, Y.; Victoriano, A.F.; Imai, K.; Onozaki, K.; Kitade, Y.; Okamoto, T. Inhibition of human immunodeficiency virus type 1 replication by blocking IkappaB kinase with noraristeromycin (2008), J. Biochem., 144, 581-589.
Organisms: Homo sapiens
Natural substrates and products: ATP + [IkappaB protein] -> ADP + [IkappaB phosphoprotein]
Substrates and products: ATP + NF-kappaB p65 subunit -> ADP + phosphorylated NF-kappaB p65 subunit (IKKalpha and IKKbeta phosphorylate NF-kappaB p65 subunit at Ser536)
Cofactors: ATP
Inhibitors (-): noraristeromycin (NAM)
IC50: 0.00037 mM for noraristeromycin (IKKalpha); 0.00064 mM for noraristeromycin (inhibited endogenous IKK activity following TNF-alpha stimulation)
Localisation: cytoplasm
Source tissue: HEK-293 cell
Subunits: oligomer (IKK is a large molecular weight complex consisting of at least two catalytic subunits, IKKalpha, IKKbeta, and the associated regulatory subunit IKKgamma, NEMO)
Cloning: Flag-IKKalpha and Flag-IKKbeta vectors for transfection of HEK293 cells are used
Application: medicine (IKK is thought to be a focal target of drug development)
Names used: IkappaB kinase

Clark, K.; Plater, L.; Peggie, M.; Cohen, P. Use of the pharmacological inhibitor BX795 to study the regulation and physiological roles of TBK1 and IkappaB kinase epsilon: a distinct upstream kinase mediates Ser-172 phosphorylation and activation (2009), J. Biol. Chem., 284, 14136-14146.
Organisms: Homo sapiens
Protein: IKBKE (Q14164)
Substrates and products: ATP + interferon regulatory factor 3 -> ADP + phosphorylated interferon regulatory factor 3; ATP + STAT1 transcription factor -> ADP + phosphorylated STAT1 transcription factor
Cofactors: ATP
Inhibitors (-): BX795
IC50: 0.000041 mM for BX795
Source tissue: HEK-293 cell
Cloning: into the vector pSC-b for sequencing, subsequently into pCMV-FLAG-1 or pEBG6P
Names used: IkappaB kinase epsilon; IKKepsilon

Gan, Q.; Li, T.; Hu, B.; Lian, M.; Zheng, X. HSCARG inhibits activation of NF-kappaB by interacting with IkappaB kinase-beta (2009), J. Cell Sci., 122, 4081-4088.
Organisms: Homo sapiens
Natural substrates and products: ATP + [IkappaB protein] -> ADP + [IkappaB phosphoprotein]
Cofactors: ATP
Inhibitors (-): protein HSCARG (or NMRAL1, NmrA-like family domain-containing protein 1, inhibits the phosphorylation of IKKbeta); shRNA
Source tissue: HEK-293T cell; HeLa cell
Cloning: IKKalpha, IKKbeta and IKKgamma, cloned into pRK-FLAG or pRK-HA, are used, IKKbeta fragments, aa1-398, aa399-576, aa577-756, are inserted into the vector pRK-FLAG
Purification: nuclear and cytoplasmic extracts are prepared
Names used: IkappaB kinase-beta; IKKbeta

Hayakawa, Y.; Maeda, S.; Nakagawa, H.; Hikiba, Y.; Shibata, W.; Sakamoto, K.; Yanai, A.; Hirata, Y.; Ogura, K.; Muto, S.; Itai, A.; Omata, M. Effectiveness of IkappaB kinase inhibitors in murine colitis-associated tumorigenesis (2009), J. Gastroenterol., 44, 935-943.
Organisms: Mus musculus
Natural substrates and products: ATP + [IkappaB protein] -> ADP + [IkappaB phosphoprotein]
Cofactors: ATP
Inhibitors (-): IMD-0354; NBD peptide (NEMO-binding domain peptide)
Source tissue: colon; J-774.1 cell; macrophage; MC-38 cell
Subunits: heterotrimer (IkappaB kinase, IKK, consists of two catalytic subunits, IKKalpha and IKKbeta, and a regulatory subunit IKKgamma, NEMO)
Application: medicine (IKKbeta-targeted NF-kappaB blockade is an attractive therapeutic approach for the prevention of colitis-associated tumors)
Names used: IkappaB kinase beta; IKKbeta

Kempson, J.; Spergel, S.H.; Guo, J.; Quesnelle, C.; Gill, P.; Belanger, D.; Dyckman, A.J.; Li, T.; Watterson, S.H.; Langevine, C.M.; Das, J.; Moquin, R.V.; Furch, J.A.; Marinier, A.; Dodier, M.; Martel, A.; Nirschl, D.; Van Kirk, K.; Burke, J.R.; Pattoli, M.A.; Gillooly, K.; McIntyre, K.W.; Chen, L.; Yang, Z. Novel tricyclic inhibitors of IkappaB kinase (2009), J. Med. Chem., 52, 1994-2005.
Organisms: Homo sapiens
Natural substrates and products: ATP + [IkappaB protein] -> ADP + [IkappaB phosphoprotein]
Substrates and products: ATP + GST-IkappaBalpha -> ADP + GST-IkappaBalpha phosphoprotein (activity assay)
Cofactors: ATP
Inhibitors (-): 2-(4-fluorophenyl)-8-methyl-N-[2-(piperidin-1-yl)ethyl]-8H-imidazo[4,5-d][1,3]thiazolo[5,4-b]pyridin-5-amine; 2-methanesulfonyl-4-methyl-7-methylamino-4H-imidazo[4,5-d]thiazolo[5,4-b]pyridine; 4-methyl-7-methylamino-2-(azepan-1-yl)-4H-imidazo[4,5-d]thiazolo[5,4-b]pyridine; 4-methyl-7-methylamino-2-(methylthio)-4H-imidazo[4,5-d]thiazolo[5,4-b]pyridine; 4-methyl-7-methylamino-2-benzylamino-4H-imidazo[4,5-d]thiazolo[5,4-b]pyridine; 4-methyl-7-methylamino-2-cyclopentylamido-4H-imidazo[4,5-d]thiazolo[5,4-b]pyridine; 4-methyl-7-methylamino-2-diethylamido-4H-imidazo[4,5-d]thiazolo[5,4-b]pyridine; 4-methyl-7-methylamino-2-ethylamido-4H-imidazo[4,5-d]thiazolo[5,4-b]pyridine; 4-methyl-7-methylamino-2-hydroxyethylamino-4H-imidazo[4,5-d]thiazolo[5,4-b]pyridine; 4-methyl-7-methylamino-2-methylamido-4H-imidazo[4,5-d]thiazolo[5,4-b]pyridine; 4-methyl-7-methylamino-2-methylamino-4H-imidazo[4,5-d]thiazolo[5,4-b]pyridine; 4-methyl-7-methylamino-2-piperidine-4H-imidazo[4,5-d]thiazolo[5,4-b]pyridine; 4-methyl-7-methylamino-2-thienylamido-4H-imidazo[4,5-d]thiazolo[5,4-b]pyridine; 4-methyl-7-methylamino-2-[1,2,3,6-tetrahydropyridine]-4H-imidazo[4,5-d]thiazolo[5,4-b]pyridine; 8-methyl-2-(4-fluorophenyl)-8H-imidazo[4,5-d]thiazolo[5,4-b]pyridine-5-amine; acetamide,N-[2-[[2-(4-fluorophenyl)-8-methyl-8H-imidazo[4,5-d]thiazolo[5,4-b]pyridine-5-yl]amino]ethyl]; ethanol,N-[2-[[2-(4-fluorophenyl)-8-methyl-8H-imidazo[4,5-d]thiazolo[5,4-b]pyridine-5-yl]amino]ethyl]; N,1-dimethyl-7-phenyl-1H-pyrazolo[5,1-b]purin-4-amine; N-(1,8-dimethylimidazo[1,2-a]quinoxalin-4-yl)ethane-1,2-diamine; N-(8-methyl-2-phenylimidazo[1,2-a]thieno[3,2-e]pyrazin-5-yl)ethane-1,2-diamine; N-ethyl-2-(4-fluorophenyl)-N-methyl-8H-imidazo[4,5-d]thiazolo[5,4-b]pyridine-5-amine; N-methyl-2-(4-fluorophenyl)-8-methyl-8H-imidazo[4,5-d]thiazolo[5,4-b]pyridine-5-amine; N-[5-[4-(cyclopropylamino)-1-methyl-1H-pyrazolo[5,1-b]purin-7-yl]-2-fluorobenzyl]acetamide; N-[[2-fluoro-5-[8-methyl-5-methylamino-8H-imidazo[4,5-d]-thiazolo[5,4-b]pyridine-2-yl]phenyl]methyl]acetamide; N-[[2-fluoro-5-[8-methyl-5-methylamino-8H-imidazo[4,5-d]-thiazolo[5,4-b]pyridine-2-yl]phenyl]methyl]methanesulfonamide; N-[[3-[8-methyl-5-(methylamino)-8H-imidazo[4,5-d]-thiazolo[5,4-b]pyridine-2-yl]phenyl]methyl]-1,2,3-thiadiazole-5-amide; N-[[3-[8-methyl-5-(methylamino)-8H-imidazo[4,5-d]-thiazolo[5,4-b]pyridine-2-yl]phenyl]methyl]acetamide; N-[[3-[8-methyl-5-(methylamino)-8H-imidazo[4,5-d]-thiazolo[5,4-b]pyridine-2-yl]phenyl]methyl]isoxazole-5-amide; N-[[3-[8-methyl-5-(methylamino)-8H-imidazo[4,5-d]-thiazolo[5,4-b]pyridine-2-yl]phenyl]methyl]methanesulfonamide
IC50: 0.000005 mM for N-[[3-[8-methyl-5-(methylamino)-8H-imidazo[4,5-d]-thiazolo[5,4-b]pyridine-2-yl]phenyl]methyl]methanesulfonamide (IKK-2); 0.000006 mM for 4-methyl-7-methylamino-2-phenyl-4H-imidazo[4,5-d]thiazolo[5,4-b]pyridine (IKK-2); 0.000011 mM for 4-methyl-7-methylamino-2-phenyl-4H-imidazo[4,5-d]oxazolo[5,4-b]pyridine (IKK-2); 0.000015 mM for 4-methyl-7-methylamino-2-methylamido-4H-imidazo[4,5-d]thiazolo[5,4-b]pyridine (IKK-2); 0.000015 mM for 4-methyl-7-methylamino-2-ethylamido-4H-imidazo[4,5-d]thiazolo[5,4-b]pyridine (IKK-2); 0.000015 mM for 4-methyl-7-methylamino-2-thienylamido-4H-imidazo[4,5-d]thiazolo[5,4-b]pyridine (IKK-2); 0.000016 mM for N-[[3-[8-methyl-5-(methylamino)-8H-imidazo[4,5-d]-thiazolo[5,4-b]pyridine-2-yl]phenyl]methyl]-1,2,3-thiadiazole-5-amide (IKK-2); 0.000019 mM for N-(8-methyl-2-phenylimidazo[1,2-a]thieno[3,2-e]pyrazin-5-yl)ethane-1,2-diamine (IKK-2); 0.000022 mM for N-[[3-[8-methyl-5-(methylamino)-8H-imidazo[4,5-d]-thiazolo[5,4-b]pyridine-2-yl]phenyl]methyl]acetamide (IKK-2); 0.000025 mM for N-[[3-[8-methyl-5-(methylamino)-8H-imidazo[4,5-d]-thiazolo[5,4-b]pyridine-2-yl]phenyl]methyl]isoxazole-5-amide (IKK-2); 0.000026 mM for N-methyl-2-(4-fluorophenyl)-8-methyl-8H-imidazo[4,5-d]thiazolo[5,4-b]pyridine-5-amine (IKK-2); 0.000028 mM for 4-methyl-7-methylamino-2-(methylthio)-4H-imidazo[4,5-d]thiazolo[5,4-b]pyridine (IKK-2); 0.000032 mM for N-[[2-fluoro-5-[8-methyl-5-methylamino-8H-imidazo[4,5-d]-thiazolo[5,4-b]pyridine-2-yl]phenyl]methyl]methanesulfonamide (IKK-2); 0.000033 mM for 4-methyl-7-methylamino-2-[1,2,3,6-tetrahydropyridine]-4H-imidazo[4,5-d]thiazolo[5,4-b]pyridine (IKK-2); 0.000033 mM for acetamide,N-[2-[[2-(4-fluorophenyl)-8-methyl-8H-imidazo[4,5-d]thiazolo[5,4-b]pyridine-5-yl]amino]ethyl] (IKK-2); 0.000034 mM for N,1-dimethyl-7-phenyl-1H-pyrazolo[5,1-b]purin-4-amine (IKK-2); 0.000039 mM for N-ethyl-2-(4-fluorophenyl)-N-methyl-8H-imidazo[4,5-d]thiazolo[5,4-b]pyridine-5-amine (IKK-2); 0.000053 mM for N-[[2-fluoro-5-[8-methyl-5-methylamino-8H-imidazo[4,5-d]-thiazolo[5,4-b]pyridine-2-yl]phenyl]methyl]acetamide (IKK-2); 0.000056 mM for 2-(4-fluorophenyl)-8-methyl-N-[2-(piperidin-1-yl)ethyl]-8H-imidazo[4,5-d][1,3]thiazolo[5,4-b]pyridin-5-amine (IKK-2); 0.000075 mM for ethanol,N-[2-[[2-(4-fluorophenyl)-8-methyl-8H-imidazo[4,5-d]thiazolo[5,4-b]pyridine-5-yl]amino]ethyl] (IKK-2); 0.000081 mM for 2-methanesulfonyl-4-methyl-7-methylamino-4H-imidazo[4,5-d]thiazolo[5,4-b]pyridine (IKK-2); 0.00013 mM for 4-methyl-7-methylamino-2-(azepan-1-yl)-4H-imidazo[4,5-d]thiazolo[5,4-b]pyridine (IKK-2); 0.00016 mM for 4-methyl-7-methylamino-2-cyclopentylamido-4H-imidazo[4,5-d]thiazolo[5,4-b]pyridine (IKK-2); 0.00018 mM for 8-methyl-2-(4-fluorophenyl)-8H-imidazo[4,5-d]thiazolo[5,4-b]pyridine-5-amine (IKK-2); 0.00021 mM for 4-methyl-7-methylamino-2-piperidine-4H-imidazo[4,5-d]thiazolo[5,4-b]pyridine (IKK-2); 0.00027 mM for 4-methyl-7-methylamino-2-phenyl-4H-imidazo[4,5-d]oxazolo[5,4-b]pyridine (IKK-1); 0.00028 mM for N-[5-[4-(cyclopropylamino)-1-methyl-1H-pyrazolo[5,1-b]purin-7-yl]-2-fluorobenzyl]acetamide (IKK-2); 0.0003 mM for N-(1,8-dimethylimidazo[1,2-a]quinoxalin-4-yl)ethane-1,2-diamine (IKK-2); 0.0003 mM for 4-methyl-7-methylamino-2-hydroxyethylamino-4H-imidazo[4,5-d]thiazolo[5,4-b]pyridine (IKK-2); 0.0004 mM for N-(8-methyl-2-phenylimidazo[1,2-a]thieno[3,2-e]pyrazin-5-yl)ethane-1,2-diamine (IKK-1); 0.00052 mM for 1,4-dimethyl-7-methylamino-2-phenyl-4H-imidazo[4,5-d]imidazo[5,4-b]pyridine (IKK-2); 0.00084 mM for 4-methyl-7-methylamino-2-methylamido-4H-imidazo[4,5-d]thiazolo[5,4-b]pyridine (IKK-1); 0.00092 mM for 4-methyl-7-methylamino-2-methylamino-4H-imidazo[4,5-d]thiazolo[5,4-b]pyridine (IKK-2); 0.00099 mM for N,1-dimethyl-7-phenyl-1H-pyrazolo[5,1-b]purin-4-amine (IKK-1); 0.001 mM for N-[[3-[8-methyl-5-(methylamino)-8H-imidazo[4,5-d]-thiazolo[5,4-b]pyridine-2-yl]phenyl]methyl]methanesulfonamide (IKK-1); 0.001 mM for N-[[3-[8-methyl-5-(methylamino)-8H-imidazo[4,5-d]-thiazolo[5,4-b]pyridine-2-yl]phenyl]methyl]-1,2,3-thiadiazole-5-amide (IKK-1)
IC50: 0.0011 mM for 4-methyl-7-methylamino-2-ethylamido-4H-imidazo[4,5-d]thiazolo[5,4-b]pyridine (IKK-1); 0.0014 mM for N-[[3-[8-methyl-5-(methylamino)-8H-imidazo[4,5-d]-thiazolo[5,4-b]pyridine-2-yl]phenyl]methyl]isoxazole-5-amide (IKK-1); 0.0015 mM for 4-methyl-7-methylamino-2-benzylamino-4H-imidazo[4,5-d]thiazolo[5,4-b]pyridine (IKK-2); 0.0019 mM for N-[[3-[8-methyl-5-(methylamino)-8H-imidazo[4,5-d]-thiazolo[5,4-b]pyridine-2-yl]phenyl]methyl]acetamide (IKK-1); 0.0025 mM for 4-methyl-7-methylamino-2-diethylamido-4H-imidazo[4,5-d]thiazolo[5,4-b]pyridine (IKK-2); 0.0026 mM for 4-methyl-7-methylamino-2-(methylthio)-4H-imidazo[4,5-d]thiazolo[5,4-b]pyridine (IKK-1); 0.0031 mM for N-methyl-2-(4-fluorophenyl)-8-methyl-8H-imidazo[4,5-d]thiazolo[5,4-b]pyridine-5-amine (IKK-1); 0.0034 mM for 4-methyl-7-methylamino-2-methylamino-4H-imidazo[4,5-d]thiazolo[5,4-b]pyridine (IKK-1); 0.0034 mM for N-ethyl-2-(4-fluorophenyl)-N-methyl-8H-imidazo[4,5-d]thiazolo[5,4-b]pyridine-5-amine (IKK-1); 0.0035 mM for N-[[2-fluoro-5-[8-methyl-5-methylamino-8H-imidazo[4,5-d]-thiazolo[5,4-b]pyridine-2-yl]phenyl]methyl]acetamide (IKK-1); 0.0035 mM for 4-methyl-7-methylamino-2-phenyl-4H-imidazo[4,5-d]thiazolo[5,4-b]pyridine (IKK-1); 0.004 mM for N-(1,8-dimethylimidazo[1,2-a]quinoxalin-4-yl)ethane-1,2-diamine (IKK-1); 0.0042 mM for N-[[2-fluoro-5-[8-methyl-5-methylamino-8H-imidazo[4,5-d]-thiazolo[5,4-b]pyridine-2-yl]phenyl]methyl]methanesulfonamide (IKK-1); 0.0043 mM for 1,4-dimethyl-7-methylamino-2-phenyl-4H-imidazo[4,5-d]imidazo[5,4-b]pyridine (IKK-1); 0.005 mM for acetamide,N-[2-[[2-(4-fluorophenyl)-8-methyl-8H-imidazo[4,5-d]thiazolo[5,4-b]pyridine-5-yl]amino]ethyl] (IKK-1); 0.0061 mM for 4-methyl-7-methylamino-2-piperidine-4H-imidazo[4,5-d]thiazolo[5,4-b]pyridine (IKK-1); 0.0076 mM for 2-methanesulfonyl-4-methyl-7-methylamino-4H-imidazo[4,5-d]thiazolo[5,4-b]pyridine (IKK-1); 0.0081 mM for 4-methyl-7-methylamino-2-[1,2,3,6-tetrahydropyridine]-4H-imidazo[4,5-d]thiazolo[5,4-b]pyridine (IKK-1); 0.0083 mM for 2-(4-fluorophenyl)-8-methyl-N-[2-(piperidin-1-yl)ethyl]-8H-imidazo[4,5-d][1,3]thiazolo[5,4-b]pyridin-5-amine (IKK-1); 0.0086 mM for ethanol,N-[2-[[2-(4-fluorophenyl)-8-methyl-8H-imidazo[4,5-d]thiazolo[5,4-b]pyridine-5-yl]amino]ethyl] (IKK-1); 0.0097 mM for N-[5-[4-(cyclopropylamino)-1-methyl-1H-pyrazolo[5,1-b]purin-7-yl]-2-fluorobenzyl]acetamide (IKK-1); 0.02 mM for 4-methyl-7-methylamino-2-diethylamido-4H-imidazo[4,5-d]thiazolo[5,4-b]pyridine (IKK-1); 0.02 mM for 8-methyl-2-(4-fluorophenyl)-8H-imidazo[4,5-d]thiazolo[5,4-b]pyridine-5-amine (IKK-1, larger than 0.020)
Function: physiological function (IKK is a central regulator of NF-kappaB transcription factors)
Subunits: oligomer (the IkappaB kinase complex comprises two catalytic subunits, IKK1 and IKK2, also termed IKKalpha and IKKbeta, respectively)
pH optimum: 7.5 (activity assay)
Temperature optimum: 22 °C (activity assay at room temperature)
Application: medicine (inhibitors of IKK2 could be effective in the treatment of autoimmune and inflammatory disorders such as rheumatoid arrthritis, inflammatory bowel disease, lupus and multiple sclerosis)
Names used: IkappaB kinase; IKK

Christopher, J.A.; Bamborough, P.; Alder, C.; Campbell, A.; Cutler, G.J.; Down, K.; Hamadi, A.M.; Jolly, A.M.; Kerns, J.K.; Lucas, F.S.; Mellor, G.W.; Miller, D.D.; Morse, M.A.; Pancholi, K.D.; Rumsey, W.; Solanke, Y.E.; Williamson, R. Discovery of 6-aryl-7-alkoxyisoquinoline inhibitors of IkappaB kinase-beta (IKK-beta) (2009), J. Med. Chem., 52, 3098-3102.
Organisms: Homo sapiens
Natural substrates and products: ATP + [IkappaB protein] -> ADP + [IkappaB phosphoprotein]
Cofactors: ATP
Inhibitors (-): 1-[3-[7-(piperidin-4-yloxy)isoquinolin-6-yl]phenyl]methanamine; 1-[4-[7-(piperidin-4-yloxy)isoquinolin-6-yl]phenyl]methanamine; 1-[4-[7-(piperidin-4-yloxy)isoquinolin-6-yl]phenyl]methanesulfonamide; 3-[7-(benzyloxy)isoquinolin-6-yl]benzenesulfonamide; 3-[7-(piperidin-4-yloxy)isoquinolin-6-yl]benzenesulfonamide; 4'-amino-4-chloro-4''-sulfamoyl-1,1':3',1''-terphenyl-5'-carboxamide; 4-(7-[[1-(ethylsulfonyl)piperidin-4-yl]oxy]isoquinolin-6-yl)benzenesulfonamide; 4-[7-(benzyloxy)isoquinolin-6-yl]benzenesulfonamide; 4-[7-(piperidin-3-ylmethoxy)isoquinolin-6-yl]benzenesulfonamide; 4-[7-(piperidin-3-yloxy)isoquinolin-6-yl]benzenesulfonamide; 4-[7-(piperidin-4-ylmethoxy)isoquinolin-6-yl]benzenesulfonamide; 4-[7-(piperidin-4-yloxy)isoquinolin-6-yl]benzenesulfonamide; 4-[7-[(1-acetylpiperidin-4-yl)oxy]isoquinolin-6-yl]benzenesulfonamide; 6-bromo-7-(piperidin-4-yloxy)isoquinoline; 6-bromo-7-[[1-(ethylsulfonyl)piperidin-4-yl]oxy]isoquinoline; 6-phenyl-7-(piperidin-3-ylmethoxy)isoquinoline; 6-phenyl-7-(piperidin-3-yloxy)isoquinoline; 6-phenyl-7-(piperidin-4-ylmethoxy)isoquinoline; 6-phenyl-7-(piperidin-4-yloxy)isoquinoline; 6-phenyl-7-(pyridin-3-ylmethoxy)isoquinoline; 6-phenyl-7-(pyridin-4-ylmethoxy)isoquinoline; 7-(piperidin-4-yloxy)isoquinoline; 7-[(1-acetylpiperidin-4-yl)oxy]-6-bromoisoquinoline; 7-[(1-acetylpiperidin-4-yl)oxy]-6-phenylisoquinoline; 7-[[1-(ethylsulfonyl)piperidin-4-yl]methoxy]-6-phenylisoquinoline; 7-[[1-(ethylsulfonyl)piperidin-4-yl]oxy]-6-phenylisoquinoline; N,N-dimethyl-3-[(4-[[(6-phenylisoquinolin-7-yl)oxy]methyl]piperidin-1-yl)sulfonyl]propan-1-amine
IC50: 0.0001 mM for 4-[7-(piperidin-4-yloxy)isoquinolin-6-yl]benzenesulfonamide (IKK-beta); 0.0001 mM for 1-[4-[7-(piperidin-4-yloxy)isoquinolin-6-yl]phenyl]methanamine (IKK-beta); 0.0001 mM for 6-phenyl-7-(piperidin-4-yloxy)isoquinoline (IKK-beta); 0.0002 mM for 6-phenyl-7-(piperidin-3-ylmethoxy)isoquinoline (IKK-beta); 0.0004 mM for 1-[4-[7-(piperidin-4-yloxy)isoquinolin-6-yl]phenyl]methanesulfonamide (IKK-beta); 0.0004 mM for 6-bromo-7-(piperidin-4-yloxy)isoquinoline (IKK-beta); 0.0006 mM for 6-phenyl-7-(piperidin-3-yloxy)isoquinoline (IKK-beta); 0.0006 mM for 4-[7-(piperidin-4-ylmethoxy)isoquinolin-6-yl]benzenesulfonamide (IKK-beta); 0.0008 mM for 1-[3-[7-(piperidin-4-yloxy)isoquinolin-6-yl]phenyl]methanamine (IKK-beta); 0.0008 mM for 4-[7-(piperidin-3-yloxy)isoquinolin-6-yl]benzenesulfonamide (IKK-beta); 0.0008 mM for 4-[7-(piperidin-3-ylmethoxy)isoquinolin-6-yl]benzenesulfonamide (IKK-beta); 0.001 mM for 4-(7-[[1-(ethylsulfonyl)piperidin-4-yl]oxy]isoquinolin-6-yl)benzenesulfonamide (IKK-beta); 0.0013 mM for 3-[7-(piperidin-4-yloxy)isoquinolin-6-yl]benzenesulfonamide (IKK-beta); 0.0013 mM for 4-[7-[(1-acetylpiperidin-4-yl)oxy]isoquinolin-6-yl]benzenesulfonamide (IKK-beta); 0.0013 mM for 6-phenyl-7-(piperidin-4-ylmethoxy)isoquinoline (IKK-beta); 0.0013 mM for N,N-dimethyl-3-[(4-[[(6-phenylisoquinolin-7-yl)oxy]methyl]piperidin-1-yl)sulfonyl]propan-1-amine (IKK-beta); 0.0016 mM for 7-[(1-acetylpiperidin-4-yl)oxy]-6-phenylisoquinoline (IKK-alpha); 0.0016 mM for 4-[7-(piperidin-4-ylmethoxy)isoquinolin-6-yl]benzenesulfonamide (IKK-alpha); 0.002 mM for 7-[[1-(ethylsulfonyl)piperidin-4-yl]oxy]-6-phenylisoquinoline (IKK-beta); 0.0025 mM for 6-phenyl-7-(piperidin-4-yloxy)isoquinoline (IKK-alpha); 0.0025 mM for 7-[[1-(ethylsulfonyl)piperidin-4-yl]methoxy]-6-phenylisoquinoline (IKK-beta); 0.0032 mM for 6-phenyl-7-(piperidin-3-ylmethoxy)isoquinoline (IKK-alpha); 0.0032 mM for 4-[7-(benzyloxy)isoquinolin-6-yl]benzenesulfonamide (IKK-beta); 0.0032 mM for 7-[(1-acetylpiperidin-4-yl)oxy]-6-phenylisoquinoline (IKK-beta); 0.004 mM for 1-[4-[7-(piperidin-4-yloxy)isoquinolin-6-yl]phenyl]methanesulfonamide (IKK-alpha); 0.004 mM for 6-phenyl-7-(piperidin-3-yloxy)isoquinoline (IKK-alpha); 0.004 mM for 6-phenyl-7-(pyridin-3-ylmethoxy)isoquinoline (IKK-beta); 0.005 mM for 4-[7-(piperidin-3-ylmethoxy)isoquinolin-6-yl]benzenesulfonamide (IKK-alpha); 0.005 mM for 6-bromo-7-[[1-(ethylsulfonyl)piperidin-4-yl]oxy]isoquinoline (IKK-beta); 0.005 mM for 7-(piperidin-4-yloxy)isoquinoline (IKK-beta); 0.005 mM for 6-phenyl-7-(pyridin-4-ylmethoxy)isoquinoline (IKK-beta); 0.0063 mM for 1-[4-[7-(piperidin-4-yloxy)isoquinolin-6-yl]phenyl]methanamine (IKK-alpha); 0.0079 mM for 3-[7-(piperidin-4-yloxy)isoquinolin-6-yl]benzenesulfonamide (IKK-alpha); 0.0079 mM for 4-[7-(piperidin-4-yloxy)isoquinolin-6-yl]benzenesulfonamide (IKK-alpha); 0.0079 mM for 3-[7-(benzyloxy)isoquinolin-6-yl]benzenesulfonamide (IKK-beta); 0.01 mM for 6-bromo-7-(piperidin-4-yloxy)isoquinoline (IKK-alpha); 0.01 mM for 6-phenyl-7-(piperidin-4-ylmethoxy)isoquinoline (IKK-alpha); 0.01 mM for N,N-dimethyl-3-[(4-[[(6-phenylisoquinolin-7-yl)oxy]methyl]piperidin-1-yl)sulfonyl]propan-1-amine (IKK-alpha); 0.0126 mM for 1-[3-[7-(piperidin-4-yloxy)isoquinolin-6-yl]phenyl]methanamine (IKK-alpha); 0.0126 mM for 7-[[1-(ethylsulfonyl)piperidin-4-yl]oxy]-6-phenylisoquinoline (IKK-alpha); 0.0126 mM for 4-[7-(piperidin-3-yloxy)isoquinolin-6-yl]benzenesulfonamide (IKK-alpha); 0.0126 mM for 7-[(1-acetylpiperidin-4-yl)oxy]-6-bromoisoquinoline (IKK-beta); 0.02 mM for 7-[[1-(ethylsulfonyl)piperidin-4-yl]methoxy]-6-phenylisoquinoline (IKK-alpha); 0.0251 mM for 4-(7-[[1-(ethylsulfonyl)piperidin-4-yl]oxy]isoquinolin-6-yl)benzenesulfonamide; 0.0251 mM for 3-[7-(benzyloxy)isoquinolin-6-yl]benzenesulfonamide (IKK-alpha, less than 0.0251); 0.0251 mM for 4-[7-(benzyloxy)isoquinolin-6-yl]benzenesulfonamide (IKK-alpha, less than 0.0251); 0.0251 mM for 6-bromo-7-[[1-(ethylsulfonyl)piperidin-4-yl]oxy]isoquinoline (IKK-alpha, less than 0.0251)
IC50: 0.0251 mM for 7-[(1-acetylpiperidin-4-yl)oxy]-6-bromoisoquinoline (IKK-alpha, less than 0.0251); 0.0251 mM for 4-[7-[(1-acetylpiperidin-4-yl)oxy]isoquinolin-6-yl]benzenesulfonamide (IKK-alpha, less than 0.0251); 0.0251 mM for 7-(piperidin-4-yloxy)isoquinoline (IKK-alpha, less than 0.0251); 0.0251 mM for 6-phenyl-7-(pyridin-3-ylmethoxy)isoquinoline (IKK-alpha, less than 0.0251); 0.0251 mM for 6-phenyl-7-(pyridin-4-ylmethoxy)isoquinoline (IKK-alpha, less than 0.0251)
Function: physiological function (IKK is a central regulator of NF-kappaB transcription factors)
pH optimum: 7.4 (activity assay)
Temperature optimum: 22 °C (activity assay at room temperature)
Cloning: recombinant human IKK-beta, residues 1-737, is expressed in Baculovirus as a C-terminal GST-tagged fusion protein, a 6-His-tagged full length IKK-alpha construct is used
Application: pharmacology (aberrant kinase activity is implicated in many diseases and makes this target class attractive for the pharmaceutical industry)
Names used: IkappaB kinase; IKK